Operon: sacP to ywdA operon
Species: Bacillus subtilis 168
Database: SubtiWiki

Genes in order:
1. sacP (BSU_38050): sucrose-specific PTS permease, EIIBC component
2. sacA (BSU_38040): phosphosucrase
3. ywdA (BSU_38030): unknown

Repressed by: ccpA
Antitermination: sacT
Sigma factor: sigA
